MNAT1 (menage a trois homolog 1, cyclin H assembly factor (Xenopus laevis))
Signalling relations curated in SPIKE. Organism: Homo sapiens.

Member of: CAK (complex)
Interacts with: HPS6 (IP) [PMID 16169070]; RIF1 (Y2H) [PMID 17145710]; TP53 (IP) [PMID 16713569]; MCM7 (IP) [PMID 16189514]; CCR5 (Y2H) [PMID 17145710]; CCNH (Y2H) [PMID 17145710, 17353931]; ERCC2 (Y2H) [PMID 11445587]; EEF1A1 (IP) [PMID 16169070]; MTA1 (IP) [PMID 16189514]; ERCC3 (IP) [PMID 16189514]; LRIF1 (Y2H) [PMID 16169070]; RB1 (IP) [PMID 16189514]; POU2F1 (IP) [PMID 16189514]; POU2F2 (IP) [PMID 16189514]; COPS6 (IP) [PMID 16169070]